Pathway figure: Simplified model of the molecular machinery involved in the transcriptional regulation of the SA signaling pathway (A), the JA signaling pathway (B), or the antagonism of SA on the JA signaling pathway (C)
Paper: How salicylic acid takes transcriptional control over jasmonic acid signaling. Lotte Caarls, et al. Front Plant Sci. 2015;6:170. PMC4373269, F1
Automatic matches of the figure's words to Homo sapiens gene names (unchecked): ZNF346, NPR1, TMEM37, HBS1L, PDE12

Caption: Simplified model of the molecular machinery involved in the transcriptional regulation of the SA signaling pathway (A), the JA signaling pathway (B), or the antagonism of SA on the JA signaling pathway (C). By inducing reduction and monomerization of NPR1, SA activates NPR1 (star-shaped), which then triggers gene expression in the nucleus. JA-responsive genes are kept in check by JAZ repressors in the absence of JA. In the presence of JA, MYC or ERF transcription factors activate JA-responsive genes, but only if SA is absent. Activation of both the SA and JA signaling pathways leads to antagonism of JA-responsive gene expression by SA. There are indications for roles in SA/JA crosstalk for cytosolic NPR1, and nuclear localized TGAs, GRX480, and WRKYs. See text for details on the molecular processes underlying the transcriptional control, like redox signaling, sequestration, degradation, phosphorylation, and chromatin modification. Solid lines indicate established (in)activities and dashed lines hypothesized (in)activities, where black arrows specify activation and red blocks suppression. Red crosses indicate that gene transcription is hampered.
